RHEA:18529: 3-methylbutanal reductase

Enzyme classification: EC 1.1.1.265, 3-methylbutanal reductase
Equation: 3-methylbutan-1-ol + NAD(+) = 3-methylbutanal + NADH + H(+)
Left side:
- 3-methylbutan-1-ol [isoamylol]: CHEBI:15837; formula C5H12O, charge 0; SMILES CC(C)CCO
- NAD(+) [NAD(1−)]: CHEBI:57540; formula C21H26N7O14P2, charge -1; SMILES NC(=O)c1ccc[n+]([C@@H]2O[C@H](COP(=O)([O-])OP(=O)([O-])OC[C@H]3O[C@@H](n4cnc5c(N)ncnc54)[C@H](O)[C@@H]3O)[C@@H](O)[C@H]2O)c1
Right side:
- 3-methylbutanal: CHEBI:16638; formula C5H10O, charge 0; SMILES CC(C)CC=O
- NADH [NADH(2−)]: CHEBI:57945; formula C21H27N7O14P2, charge -2; SMILES NC(=O)C1=CN([C@@H]2O[C@H](COP(=O)([O-])OP(=O)([O-])OC[C@H]3O[C@@H](n4cnc5c(N)ncnc54)[C@H](O)[C@@H]3O)[C@@H](O)[C@H]2O)C=CC1
- H(+) [hydron]: CHEBI:15378; formula H, charge 1; SMILES [H+]
Reaction SMILES (left to right): CC(C)CCO.NC(=O)C1=CC=C[N+]([C@@H]2O[C@H](COP(=O)([O-])OP(=O)([O-])OC[C@H]3O[C@@H](N4C=NC5=C4N=CN=C5N)[C@H](O)[C@@H]3O)[C@@H](O)[C@H]2O)=C1>>[H]C(=O)CC(C)C.NC(=O)C1=CN([C@@H]2O[C@H](COP(=O)([O-])OP(=O)([O-])OC[C@H]3O[C@@H](N4C=NC5=C4N=CN=C5N)[C@H](O)[C@@H]3O)[C@@H](O)[C@H]2O)C=CC1.[H+]
Status: approved, chemically balanced.
Gene Ontology function: GO:0052676 3-methylbutanal reductase (NADH) activity
Cross-references: MetaCyc 1.1.1.265-RXN; KEGG R05685
Specific form of: a primary alcohol + NAD(+) = an aldehyde + NADH + H(+) (RHEA:10736)

Enzymes curated in Swiss-Prot (8 proteins, 5 organisms):
- Homo sapiens (Human): ADH1B, Alcohol dehydrogenase 1B (P00325; physiological direction left-to-right; experimental; PMID:2738060); ADH1C, Alcohol dehydrogenase 1C (P00326; physiological direction left-to-right; experimental; PMID:2738060); ADH1A, Alcohol dehydrogenase 1A (P07327; physiological direction left-to-right; experimental; PMID:2738060)
- Macaca mulatta (Rhesus macaque): ADH1A, Alcohol dehydrogenase 1A (P28469; physiological direction left-to-right; experimental; PMID:1618764)
- Pan troglodytes (Chimpanzee): ADH1B, Alcohol dehydrogenase 1B (Q5R1W2; physiological direction left-to-right; by similarity)
- Papio hamadryas (Hamadryas baboon): ADH1C, Alcohol dehydrogenase 1C (O97959; physiological direction left-to-right; by similarity); ADH1B, Alcohol dehydrogenase 1B (P14139; physiological direction left-to-right; by similarity)
- Pongo abelii (Sumatran orangutan) (Pongo pygmaeus abelii): ADH1A, Alcohol dehydrogenase 1A (Q5RBP7; physiological direction left-to-right; by similarity)

Literature: PMID:9327572
